SNAPC3: pathway-derived functional interactions
Reactome functional interaction network. Organism: Homo sapiens.

SNAPC3 acts on [catalysis, same complex, shared input] ELL, ELL2, ELL3, ICE1, ICE2, INTS1, INTS10, INTS11, INTS12, INTS13, INTS14, INTS2, INTS3, INTS4, INTS5, INTS6, INTS7, INTS8, INTS9, NABP1, NABP2, ZC3H8.
SNAPC3 is acted on by [activation] PCF11, SSU72, SUPT4H1, SUPT5H.
SNAPC3 is functionally linked, without direction, to [same complex, shared input] BDP1, BRF2, CCNK, CCNT1, CCNT2, CDK7, CDK9, CRCP, GTF2A1, GTF2A2, GTF2B, GTF2E1, GTF2E2, GTF2F1, GTF2F2, NCBP1, NCBP2, PHAX, POLR1C, POLR1D, POLR2A, POLR2B, POLR2C, POLR2D, POLR2E, POLR2F, POLR2G, POLR2H, POLR2I, POLR2J, POLR2K, POLR2L, POLR3A, POLR3B, POLR3C, POLR3D, POLR3E, POLR3F, POLR3G, POLR3GL, POLR3H, POLR3K, POU2F1, POU2F2, RPAP2, RPRD1A, RPRD1B, RPRD2, SP1, SRRT, TAF11, TAF13, TAF5, TAF6, TAF8, TAF9, TBP, ZNF143.
SNAPC3 is functionally linked, without direction, to [same complex] SNAPC1, SNAPC2, SNAPC4, SNAPC5.